3 reactions in ModelSEED biochemistry, ordered through shared intermediates.

1. glucuronoglycosaminoglycan lyase (rxn19906): Hyaluronan <=> 4-Deoxy-beta-D-gluc-4-enuronosyl-(1,3)-N-acetyl-D-galactosamine. EC 4.2.2.1
2. unnamed reaction (rxn44955): Hyaluronan <=> 3-(4-Deoxy-beta-D-gluc-4-enuronosyl)-N-acetyl-D-glucosamine. EC 4.2.2.1
3. unnamed reaction (rxn42591): H2O + 3-(4-Deoxy-beta-D-gluc-4-enuronosyl)-N-acetyl-D-glucosamine => N-Acetyl-D-glucosamine + 5-Dehydro-4-deoxy-D-glucuronate. EC 3.2.1.179; dG'0 -3.7 +/- 0.6 kcal/mol (eQuilibrator)

These steps belong to the MetaCyc pathway hyaluronan degradation.
Classes: Glycosaminoglycan Degradation; Polysaccharide Degradation; Polymeric Compound Degradation; Carbohydrate Degradation; Degradation/Utilization/Assimilation